Itk
Organism: Mus musculus
Protein name: Tyrosine-protein kinase ITK/TSK

Ligands in cell-cell communication lists:
Fasl: listed by Ding 2016